Na(+)(in) + 2 H(+)(out) = Na(+)(out) + 2 H(+)(in)
Rhea reaction RHEA:29251 (part 2 of 2)

Left side:
- Na(+) [sodium(1+)] (inside): CHEBI:29101; formula Na, charge 1; SMILES [Na+]
- 2 x H(+) [hydron] (outside): CHEBI:15378; formula H, charge 1; SMILES [H+]
Right side:
- Na(+) [sodium(1+)] (outside): CHEBI:29101; formula Na, charge 1; SMILES [Na+]
- 2 x H(+) [hydron] (inside): CHEBI:15378; formula H, charge 1; SMILES [H+]
Reaction SMILES (left to right): [Na+].[H+].[H+]>>[Na+].[H+].[H+]
Status: approved, transport across a membrane, chemically balanced.
Gene Ontology function: GO:0015385 sodium:proton antiporter activity
Cross-references: EcoCyc TRANS-RXN-129; MetaCyc TRANS-RXN-129

- Mycobacterium sp. (strain KMS): nhaA1, Na(+)/H(+) antiporter NhaA 1 (A1UA55; physiological direction left-to-right; by sequence model); nhaA2, Na(+)/H(+) antiporter NhaA 2 (A1UF43; physiological direction left-to-right; by sequence model)
- Mycobacterium sp. (strain MCS): nhaA2, Na(+)/H(+) antiporter NhaA 2 (Q1B9W9; physiological direction left-to-right; by sequence model); nhaA1, Na(+)/H(+) antiporter NhaA 1 (Q1BES7; physiological direction left-to-right; by sequence model)
- Mycolicibacterium gilvum (strain PYR-GCK) (Mycobacterium gilvum (strain PYR-GCK)): nhaA1, Na(+)/H(+) antiporter NhaA 1 (A4T134; physiological direction left-to-right; by sequence model); nhaA2, Na(+)/H(+) antiporter NhaA 2 (A4TCS6; physiological direction left-to-right; by sequence model)
- Mycolicibacterium smegmatis (strain ATCC 700084 / mc(2)155) (Mycobacterium smegmatis): nhaA, Na(+)/H(+) antiporter NhaA (A0QW18; physiological direction left-to-right; by sequence model)
- Mycolicibacterium vanbaalenii (strain DSM 7251 / JCM 13017 / BCRC 16820 / KCTC 9966 / NRRL B-24157 / PYR-1) (Mycobacterium vanbaalenii): nhaA1, Na(+)/H(+) antiporter NhaA 1 (A1T2V5; physiological direction left-to-right; by sequence model); nhaA2, Na(+)/H(+) antiporter NhaA 2 (A1T7Y9; physiological direction left-to-right; by sequence model)
- Myxococcus xanthus (strain DK1622): nhaA2, Na(+)/H(+) antiporter NhaA 2 (Q1CZI3; physiological direction left-to-right; by sequence model); nhaA1, Na(+)/H(+) antiporter NhaA 1 (Q1D5J5; physiological direction left-to-right; by sequence model)
- Nitratiruptor sp. (strain SB155-2): nhaA, Na(+)/H(+) antiporter NhaA (A6Q0Z0; physiological direction left-to-right; by sequence model)
- Nitrobacter hamburgensis (strain DSM 10229 / NCIMB 13809 / X14): nhaA, Na(+)/H(+) antiporter NhaA (Q1QF31; physiological direction left-to-right; by sequence model)
- Nitrobacter winogradskyi (strain ATCC 25391 / DSM 10237 / CIP 104748 / NCIMB 11846 / Nb-255): nhaA, Na(+)/H(+) antiporter NhaA (Q3SNN8; physiological direction left-to-right; by sequence model)
- Nitrosospira multiformis (strain ATCC 25196 / NCIMB 11849 / C 71): nhaA, Na(+)/H(+) antiporter NhaA (Q2Y8T1; physiological direction left-to-right; by sequence model)
- Nocardia farcinica (strain IFM 10152): nhaA, Na(+)/H(+) antiporter NhaA (Q5Z2Z5; physiological direction left-to-right; by sequence model)
- Nocardioides sp. (strain ATCC BAA-499 / JS614): nhaA1, Na(+)/H(+) antiporter NhaA 1 (A1SDK4; physiological direction left-to-right; by sequence model); nhaA2, Na(+)/H(+) antiporter NhaA 2 (A1SHU2; physiological direction left-to-right; by sequence model)
- Novosphingobium aromaticivorans (strain ATCC 700278 / DSM 12444 / CCUG 56034 / CIP 105152 / NBRC 16084 / F199): nhaA2, Na(+)/H(+) antiporter NhaA 2 (Q2G4Z2; physiological direction left-to-right; by sequence model); nhaA1, Na(+)/H(+) antiporter NhaA 1 (Q2GBB8; physiological direction left-to-right; by sequence model)
- Oleidesulfovibrio alaskensis (strain ATCC BAA-1058 / DSM 17464 / G20) (Desulfovibrio alaskensis): nhaA, Na(+)/H(+) antiporter NhaA (Q30XM9; physiological direction left-to-right; by sequence model)
- Paenarthrobacter aurescens (strain TC1): nhaA, Na(+)/H(+) antiporter NhaA (A1R4H0; physiological direction left-to-right; by sequence model)
- Parabacteroides distasonis (strain ATCC 8503 / DSM 20701 / CIP 104284 / JCM 5825 / NCTC 11152): nhaA, Na(+)/H(+) antiporter NhaA (A6LAI2; physiological direction left-to-right; by sequence model)
- Paramagnetospirillum magneticum (strain ATCC 700264 / AMB-1) (Magnetospirillum magneticum): nhaA, Na(+)/H(+) antiporter NhaA (Q2W4H6; physiological direction left-to-right; by sequence model)
- Pasteurella multocida (strain Pm70): nhaA, Na(+)/H(+) antiporter NhaA (Q9CKD8; physiological direction left-to-right; by sequence model)
- Pectobacterium atrosepticum (strain SCRI 1043 / ATCC BAA-672) (Erwinia carotovora subsp. atroseptica): nhaA, Na(+)/H(+) antiporter NhaA (Q6D0B9; physiological direction left-to-right; by sequence model)
- Pectobacterium carotovorum subsp. carotovorum (strain PC1): nhaA, Na(+)/H(+) antiporter NhaA (C6DF08; physiological direction left-to-right; by sequence model)
- Pelagibacter ubique (strain HTCC1062): nhaA, Na(+)/H(+) antiporter NhaA (Q4FLX6; physiological direction left-to-right; by sequence model)
- Pelobacter propionicus (strain DSM 2379 / NBRC 103807 / OttBd1): nhaA1, Na(+)/H(+) antiporter NhaA 1 (A1AK41; physiological direction left-to-right; by sequence model); nhaA2, Na(+)/H(+) antiporter NhaA 2 (A1ATB4; physiological direction left-to-right; by sequence model)
- Phocaeicola vulgatus (strain ATCC 8482 / DSM 1447 / JCM 5826 / CCUG 4940 / NBRC 14291 / NCTC 11154) (Bacteroides vulgatus): nhaA, Na(+)/H(+) antiporter NhaA (A6L743; physiological direction left-to-right; by sequence model)
- Photobacterium profundum (strain SS9): nhaA, Na(+)/H(+) antiporter NhaA (Q6LUL9; physiological direction left-to-right; by sequence model)
- Photorhabdus laumondii subsp. laumondii (strain DSM 15139 / CIP 105565 / TT01) (Photorhabdus luminescens subsp. laumondii): nhaA, Na(+)/H(+) antiporter NhaA (Q7N8X6; physiological direction left-to-right; by sequence model)
- Porphyromonas gingivalis (strain ATCC 33277 / DSM 20709 / CIP 103683 / JCM 12257 / NCTC 11834 / 2561): nhaA, Na(+)/H(+) antiporter NhaA (B2RLS8; physiological direction left-to-right; by sequence model)
- Porphyromonas gingivalis (strain ATCC BAA-308 / W83): nhaA, Na(+)/H(+) antiporter NhaA (Q7MTR7; physiological direction left-to-right; by sequence model)
- Proteus mirabilis (strain HI4320): nhaA, Na(+)/H(+) antiporter NhaA (B4F2T1; physiological direction left-to-right; by sequence model)
- Pseudoalteromonas atlantica (strain T6c / ATCC BAA-1087): nhaA2, Na(+)/H(+) antiporter NhaA 2 (Q15N42; physiological direction left-to-right; by sequence model); nhaA1, Na(+)/H(+) antiporter NhaA 1 (Q15N95; physiological direction left-to-right; by sequence model)
- Pseudomonas entomophila (strain DSM 28517 / CCUG 61470 / CECT 7985 / L48): nhaA, Na(+)/H(+) antiporter NhaA (Q1I836; physiological direction left-to-right; by sequence model)
- Pseudomonas fluorescens (strain ATCC BAA-477 / NRRL B-23932 / Pf-5): nhaA, Na(+)/H(+) antiporter NhaA (Q4KH68; physiological direction left-to-right; by sequence model)
- Pseudomonas fluorescens (strain Pf0-1): nhaA, Na(+)/H(+) antiporter NhaA (Q3KGX9; physiological direction left-to-right; by sequence model)
- Pseudomonas putida (strain ATCC 47054 / DSM 6125 / CFBP 8728 / NCIMB 11950 / KT2440): nhaA2, Na(+)/H(+) antiporter NhaA 2 (Q88FW9; physiological direction left-to-right; by sequence model); nhaA1, Na(+)/H(+) antiporter NhaA 1 (Q88NS2; physiological direction left-to-right; by sequence model)
- Pseudomonas putida (strain ATCC 700007 / DSM 6899 / JCM 31910 / BCRC 17059 / LMG 24140 / F1): nhaA1, Na(+)/H(+) antiporter NhaA 1 (A5VZL9; physiological direction left-to-right; by sequence model); nhaA2, Na(+)/H(+) antiporter NhaA 2 (A5W1K7; physiological direction left-to-right; by sequence model)
- Pseudomonas putida (strain GB-1): nhaA, Na(+)/H(+) antiporter NhaA (B0KUA6; physiological direction left-to-right; by sequence model)
- Pseudomonas savastanoi pv. phaseolicola (strain 1448A / Race 6) (Pseudomonas syringae pv. phaseolicola (strain 1448A / Race 6)): nhaA2, Na(+)/H(+) antiporter NhaA 2 (Q48E39; physiological direction left-to-right; by sequence model); nhaA1, Na(+)/H(+) antiporter NhaA 1 (Q48PL9; physiological direction left-to-right; by sequence model)
- Pseudomonas syringae pv. syringae (strain B728a): nhaA2, Na(+)/H(+) antiporter NhaA 2 (Q4ZNN2; physiological direction left-to-right; by sequence model); nhaA1, Na(+)/H(+) antiporter NhaA 1 (Q4ZZI6; physiological direction left-to-right; by sequence model)
- Pseudomonas syringae pv. tomato (strain ATCC BAA-871 / DC3000): nhaA2, Na(+)/H(+) antiporter NhaA 2 (Q87UW8; physiological direction left-to-right; by sequence model); nhaA1, Na(+)/H(+) antiporter NhaA 1 (Q87WL3; physiological direction left-to-right; by sequence model)
- Psychrobacter arcticus (strain DSM 17307 / VKM B-2377 / 273-4): nhaA, Na(+)/H(+) antiporter NhaA (Q4FQM2; physiological direction left-to-right; by sequence model)
- Psychrobacter cryohalolentis (strain ATCC BAA-1226 / DSM 17306 / VKM B-2378 / K5): nhaA, Na(+)/H(+) antiporter NhaA (Q1Q8V3; physiological direction left-to-right; by sequence model)
- Psychrobacter sp. (strain PRwf-1): nhaA, Na(+)/H(+) antiporter NhaA (A5WCD3; physiological direction left-to-right; by sequence model)
- Psychromonas ingrahamii (strain DSM 17664 / CCUG 51855 / 37): nhaA1, Na(+)/H(+) antiporter NhaA 1 (A1SRG6; physiological direction left-to-right; by sequence model); nhaA2, Na(+)/H(+) antiporter NhaA 2 (A1SRH4; physiological direction left-to-right; by sequence model)
- Renibacterium salmoninarum (strain ATCC 33209 / DSM 20767 / JCM 11484 / NBRC 15589 / NCIMB 2235): nhaA, Na(+)/H(+) antiporter NhaA (A9WU27; physiological direction left-to-right; by sequence model)
- Rhizobium etli (strain ATCC 51251 / DSM 11541 / JCM 21823 / NBRC 15573 / CFN 42): nhaA, Na(+)/H(+) antiporter NhaA (Q2KCN1; physiological direction left-to-right; by sequence model)
- Rhizobium meliloti (strain 1021) (Ensifer meliloti) (Sinorhizobium meliloti): nhaA, Na(+)/H(+) antiporter NhaA (Q92Y37; physiological direction left-to-right; by sequence model)
- Rhizorhabdus wittichii (strain DSM 6014 / CCUG 31198 / JCM 15750 / NBRC 105917 / EY 4224 / RW1) (Sphingomonas wittichii): nhaA, Na(+)/H(+) antiporter NhaA (A5V7M2; physiological direction left-to-right; by sequence model)
- Rhodococcus jostii (strain RHA1): nhaA2, Na(+)/H(+) antiporter NhaA 2 (Q0S8L7; physiological direction left-to-right; by sequence model); nhaA1, Na(+)/H(+) antiporter NhaA 1 (Q0SG15; physiological direction left-to-right; by sequence model)
- Rhodopirellula baltica (strain DSM 10527 / NCIMB 13988 / SH1): nhaA, Na(+)/H(+) antiporter NhaA (Q7UTY3; physiological direction left-to-right; by sequence model)
- Rhodospirillum rubrum (strain ATCC 11170 / ATH 1.1.1 / DSM 467 / LMG 4362 / NCIMB 8255 / S1): nhaA, Na(+)/H(+) antiporter NhaA (Q2RY62; physiological direction left-to-right; by sequence model)
- Rickettsia massiliae (strain Mtu5): nhaA, Na(+)/H(+) antiporter NhaA (A8F302; physiological direction left-to-right; by sequence model)
- Saccharophagus degradans (strain 2-40 / ATCC 43961 / DSM 17024): nhaA3, Na(+)/H(+) antiporter NhaA 3 (Q21EC5; physiological direction left-to-right; by sequence model); nhaA2, Na(+)/H(+) antiporter NhaA 2 (Q21FL0; physiological direction left-to-right; by sequence model); nhaA1, Na(+)/H(+) antiporter NhaA 1 (Q21JV7; physiological direction left-to-right; by sequence model)
- Saccharopolyspora erythraea (strain ATCC 11635 / DSM 40517 / JCM 4748 / NBRC 13426 / NCIMB 8594 / NRRL 2338): nhaA1, Na(+)/H(+) antiporter NhaA 1 (A4F6L1; physiological direction left-to-right; by sequence model); nhaA2, Na(+)/H(+) antiporter NhaA 2 (A4FCM4; physiological direction left-to-right; by sequence model)
- Salinispora arenicola (strain CNS-205): nhaA1, Na(+)/H(+) antiporter NhaA 1 (A8LVS8; physiological direction left-to-right; by sequence model); nhaA2, Na(+)/H(+) antiporter NhaA 2 (A8M1G0; physiological direction left-to-right; by sequence model); nhaA3, Na(+)/H(+) antiporter NhaA 3 (A8M393; physiological direction left-to-right; by sequence model)
- Salinispora tropica (strain ATCC BAA-916 / DSM 44818 / JCM 13857 / NBRC 105044 / CNB-440): nhaA2, Na(+)/H(+) antiporter NhaA 2 (A4X422; physiological direction left-to-right; by sequence model); nhaA3, Na(+)/H(+) antiporter NhaA 3 (A4X5I0; physiological direction left-to-right; by sequence model); nhaA1, Na(+)/H(+) antiporter NhaA 1 (A4X6R9; physiological direction left-to-right; by sequence model)
- Salmonella arizonae (strain ATCC BAA-731 / CDC346-86 / RSK2980): nhaA, Na(+)/H(+) antiporter NhaA (A9MR50; physiological direction left-to-right; by sequence model)
- Salmonella choleraesuis (strain SC-B67): nhaA, Na(+)/H(+) antiporter NhaA (Q57TM1; physiological direction left-to-right; by sequence model)
- Salmonella paratyphi A (strain ATCC 9150 / SARB42): nhaA, Na(+)/H(+) antiporter NhaA (Q5PDL4; physiological direction left-to-right; by sequence model)
- Salmonella paratyphi B (strain ATCC BAA-1250 / SPB7): nhaA, Na(+)/H(+) antiporter NhaA (A9MYF8; physiological direction left-to-right; by sequence model)
- Salmonella typhi: nhaA, Na(+)/H(+) antiporter NhaA (Q8Z9N5; physiological direction left-to-right; by sequence model)
- Salmonella typhimurium (strain LT2 / SGSC1412 / ATCC 700720): nhaA, Na(+)/H(+) antiporter NhaA (Q8ZRZ3; physiological direction left-to-right; by sequence model)
- Serratia proteamaculans (strain 568): nhaA, Na(+)/H(+) antiporter NhaA (A8G9L0; physiological direction left-to-right; by sequence model)
- Shewanella amazonensis (strain ATCC BAA-1098 / SB2B): nhaA, Na(+)/H(+) antiporter NhaA (A1S3W9; physiological direction left-to-right; by sequence model)
- Shewanella baltica (strain OS155 / ATCC BAA-1091): nhaA, Na(+)/H(+) antiporter NhaA (A3D1U4; physiological direction left-to-right; by sequence model)
- Shewanella baltica (strain OS185): nhaA, Na(+)/H(+) antiporter NhaA (A6WKP5; physiological direction left-to-right; by sequence model)
- Shewanella baltica (strain OS195): nhaA, Na(+)/H(+) antiporter NhaA (A9L5M4; physiological direction left-to-right; by sequence model)
- Shewanella baltica (strain OS223): nhaA, Na(+)/H(+) antiporter NhaA (B8EBR4; physiological direction left-to-right; by sequence model)
- Shewanella denitrificans (strain OS217 / ATCC BAA-1090 / DSM 15013): nhaA2, Na(+)/H(+) antiporter NhaA 2 (Q12KG9; physiological direction left-to-right; by sequence model); nhaA1, Na(+)/H(+) antiporter NhaA 1 (Q12P61; physiological direction left-to-right; by sequence model)
- Shewanella frigidimarina (strain NCIMB 400): nhaA, Na(+)/H(+) antiporter NhaA (Q07YY4; physiological direction left-to-right; by sequence model)
- Shewanella loihica (strain ATCC BAA-1088 / PV-4): nhaA, Na(+)/H(+) antiporter NhaA (A3QBR5; physiological direction left-to-right; by sequence model)
- Shewanella oneidensis (strain ATCC 700550 / JCM 31522 / CIP 106686 / LMG 19005 / NCIMB 14063 / MR-1): nhaA, Na(+)/H(+) antiporter NhaA (Q8EH93; physiological direction left-to-right; by sequence model)
- Shewanella pealeana (strain ATCC 700345 / ANG-SQ1): nhaA, Na(+)/H(+) antiporter NhaA (A8H1B5; physiological direction left-to-right; by sequence model)
- Shewanella putrefaciens (strain CN-32 / ATCC BAA-453): nhaA, Na(+)/H(+) antiporter NhaA (A4Y4J2; physiological direction left-to-right; by sequence model)
- Shewanella sediminis (strain HAW-EB3): nhaA, Na(+)/H(+) antiporter NhaA (A8FSC4; physiological direction left-to-right; by sequence model)
- Shewanella sp. (strain ANA-3): nhaA, Na(+)/H(+) antiporter NhaA (A0KZP4; physiological direction left-to-right; by sequence model)
- Shewanella sp. (strain MR-4): nhaA, Na(+)/H(+) antiporter NhaA (Q0HG86; physiological direction left-to-right; by sequence model)
- Shewanella sp. (strain MR-7): nhaA, Na(+)/H(+) antiporter NhaA (Q0HSH9; physiological direction left-to-right; by sequence model)
- Shewanella sp. (strain W3-18-1): nhaA, Na(+)/H(+) antiporter NhaA (A1RMD9; physiological direction left-to-right; by sequence model)
- Shigella boydii serotype 4 (strain Sb227): nhaA, Na(+)/H(+) antiporter NhaA (Q326K4; physiological direction left-to-right; by sequence model)
- Shigella dysenteriae serotype 1 (strain Sd197): nhaA, Na(+)/H(+) antiporter NhaA (Q32KA0; physiological direction left-to-right; by sequence model)
- Shigella flexneri: nhaA, Na(+)/H(+) antiporter NhaA (Q83SR3; physiological direction left-to-right; by sequence model)
- Shigella flexneri serotype 5b (strain 8401): nhaA, Na(+)/H(+) antiporter NhaA (Q0T8H4; physiological direction left-to-right; by sequence model)
- Shigella sonnei (strain Ss046): nhaA, Na(+)/H(+) antiporter NhaA (Q3Z5Z4; physiological direction left-to-right; by sequence model)
- Sodalis glossinidius (strain morsitans): nhaA, Na(+)/H(+) antiporter NhaA (Q2NVY9; physiological direction left-to-right; by sequence model)
- Sorangium cellulosum (strain So ce56) (Polyangium cellulosum (strain So ce56)): nhaA2, Na(+)/H(+) antiporter NhaA 2 (A9EYV6; physiological direction left-to-right; by sequence model); nhaA1, Na(+)/H(+) antiporter NhaA 1 (A9GMF2; physiological direction left-to-right; by sequence model)
- Sphingopyxis alaskensis (strain DSM 13593 / LMG 18877 / RB2256) (Sphingomonas alaskensis): nhaA, Na(+)/H(+) antiporter NhaA (Q1GVK1; physiological direction left-to-right; by sequence model)
- Streptomyces antibioticus: nhaA, Na(+)/H(+) antiporter NhaA (Q93F90; physiological direction left-to-right; by sequence model)
- Streptomyces avermitilis (strain ATCC 31267 / DSM 46492 / JCM 5070 / NBRC 14893 / NCIMB 12804 / NRRL 8165 / MA-4680): nhaA, Na(+)/H(+) antiporter NhaA (Q82EL6; physiological direction left-to-right; by sequence model)
- Streptomyces coelicolor (strain ATCC BAA-471 / A3(2) / M145): nhaA1, Na(+)/H(+) antiporter NhaA 1/4 (Q9S1X8; physiological direction left-to-right; by sequence model); nhaA2, Na(+)/H(+) antiporter NhaA 2 (Q9S2C8; physiological direction left-to-right; by sequence model); nhaA3, Na(+)/H(+) antiporter NhaA 3 (Q9X929; physiological direction left-to-right; by sequence model)
- Sulfurimonas denitrificans (strain ATCC 33889 / DSM 1251) (Thiomicrospira denitrificans (strain ATCC 33889 / DSM 1251)): nhaA, Na(+)/H(+) antiporter NhaA (Q30PM3; physiological direction left-to-right; by sequence model)
- Sulfurovum sp. (strain NBC37-1): nhaA, Na(+)/H(+) antiporter NhaA (A6Q6G8; physiological direction left-to-right; by sequence model)
- Syntrophobacter fumaroxidans (strain DSM 10017 / MPOB): nhaA, Na(+)/H(+) antiporter NhaA (A0LLE6; physiological direction left-to-right; by sequence model)
- Syntrophotalea carbinolica (strain DSM 2380 / NBRC 103641 / GraBd1) (Pelobacter carbinolicus): nhaA2, Na(+)/H(+) antiporter NhaA 2 (Q3A1R2; physiological direction left-to-right; by sequence model); nhaA1, Na(+)/H(+) antiporter NhaA 1 (Q3A4S1; physiological direction left-to-right; by sequence model)
- Thermobifida fusca (strain YX): nhaA, Na(+)/H(+) antiporter NhaA (Q47MI6; physiological direction left-to-right; by sequence model)
- Tolumonas auensis (strain DSM 9187 / NBRC 110442 / TA 4): nhaA, Na(+)/H(+) antiporter NhaA (C4LD18; physiological direction left-to-right; by sequence model)
- Tropheryma whipplei (strain TW08/27) (Whipple's bacillus): nhaA, Na(+)/H(+) antiporter NhaA (Q83N58; physiological direction left-to-right; by sequence model)
- Tropheryma whipplei (strain Twist) (Whipple's bacillus): nhaA, Na(+)/H(+) antiporter NhaA (Q83MP1; physiological direction left-to-right; by sequence model)
- Vibrio alginolyticus: nhaA, Na(+)/H(+) antiporter NhaA (Q56580; physiological direction left-to-right; by sequence model)
- Vibrio campbellii (strain ATCC BAA-1116): nhaA, Na(+)/H(+) antiporter NhaA (A7MYD3; physiological direction left-to-right; by sequence model)
- Vibrio cholerae serotype O1 (strain ATCC 39315 / El Tor Inaba N16961): nhaA, Na(+)/H(+) antiporter NhaA (O85187; physiological direction left-to-right; by sequence model)
- Vibrio cholerae serotype O1 (strain ATCC 39541 / Classical Ogawa 395 / O395): nhaA, Na(+)/H(+) antiporter NhaA (A5F7R1; physiological direction left-to-right; by sequence model)
- Vibrio cholerae serotype O1 (strain M66-2): nhaA, Na(+)/H(+) antiporter NhaA (C3LMV3; physiological direction left-to-right; by sequence model)
- Vibrio parahaemolyticus serotype O3:K6 (strain RIMD 2210633): nhaA, Na(+)/H(+) antiporter NhaA (Q56725; physiological direction left-to-right; by sequence model)
- Vibrio vulnificus (strain CMCP6): nhaA2, Na(+)/H(+) antiporter NhaA 2 (Q8D666; physiological direction left-to-right; by sequence model); nhaA1, Na(+)/H(+) antiporter NhaA 1 (Q8D8Y2; physiological direction left-to-right; by sequence model)
- Vibrio vulnificus (strain YJ016): nhaA, Na(+)/H(+) antiporter NhaA (Q7MLJ3; physiological direction left-to-right; by sequence model)
- Wigglesworthia glossinidia brevipalpis: nhaA, Na(+)/H(+) antiporter NhaA (Q8D2Q7; physiological direction left-to-right; by sequence model)
- Wolinella succinogenes (strain ATCC 29543 / DSM 1740 / CCUG 13145 / JCM 31913 / LMG 7466 / NCTC 11488 / FDC 602W) (Vibrio succinogenes): nhaA, Na(+)/H(+) antiporter NhaA (Q7M922; physiological direction left-to-right; by sequence model)
- Yersinia enterocolitica serotype O:8 / biotype 1B (strain NCTC 13174 / 8081): nhaA, Na(+)/H(+) antiporter NhaA (A1JJD7; physiological direction left-to-right; by sequence model)
- Yersinia pestis: nhaA, Na(+)/H(+) antiporter NhaA (Q7CG77; physiological direction left-to-right; by sequence model)
- Yersinia pestis (strain Pestoides F): nhaA, Na(+)/H(+) antiporter NhaA (A4TQF7; physiological direction left-to-right; by sequence model)
- Yersinia pestis bv. Antiqua (strain Angola): nhaA, Na(+)/H(+) antiporter NhaA (A9R013; physiological direction left-to-right; by sequence model)
- Yersinia pestis bv. Antiqua (strain Antiqua): nhaA, Na(+)/H(+) antiporter NhaA (Q1C0J7; physiological direction left-to-right; by sequence model)
- Yersinia pestis bv. Antiqua (strain Nepal516): nhaA, Na(+)/H(+) antiporter NhaA (Q1CMV5; physiological direction left-to-right; by sequence model)
- Yersinia pseudotuberculosis serotype I (strain IP32953): nhaA, Na(+)/H(+) antiporter NhaA (Q66ES8; physiological direction left-to-right; by sequence model)
- Yersinia pseudotuberculosis serotype IB (strain PB1/+): nhaA, Na(+)/H(+) antiporter NhaA (B2K3M2; physiological direction left-to-right; by sequence model)
- Yersinia pseudotuberculosis serotype O:1b (strain IP 31758): nhaA, Na(+)/H(+) antiporter NhaA (A7FME1; physiological direction left-to-right; by sequence model)
- Yersinia pseudotuberculosis serotype O:3 (strain YPIII): nhaA, Na(+)/H(+) antiporter NhaA (B1JL02; physiological direction left-to-right; by sequence model)
- Zymomonas mobilis subsp. mobilis (strain ATCC 31821 / ZM4 / CP4): nhaA, Na(+)/H(+) antiporter NhaA (Q5NRB1; physiological direction left-to-right; by sequence model)

Literature: PMID:8383669
